CTSL: pathway-derived functional interactions
Reactome functional interaction network. Organism: Homo sapiens.

- CTSL acts on [catalysis] CD74, COL18A1, HLA-DPA1, HLA-DPB1, HLA-DQA1, HLA-DQA2, HLA-DQB1, HLA-DQB2, HLA-DRA, HLA-DRB1, HLA-DRB3, HLA-DRB4, HLA-DRB5, HSPG2, TLR7, TLR9.
- CTSL is acted on by [expression control] SP1, SP3.
- CTSL is functionally linked, without direction, to [catalysis, inhibition] ACE2.
- CTSL is functionally linked, without direction, to [same complex, shared input] SERPINB13.